FAD:protein FMN transferase
KEGG ortholog K03734
Symbol: apbE
EC: 2.7.1.180

## Functional classification
- KEGG Orthology (KO) > Not Included in Pathway or Brite > Unclassified: metabolism > Enzymes with EC numbers
- Enzymes > 2. Transferases > 2.7  Transferring phosphorus-containing groups > 2.7.1  Phosphotransferases with an alcohol group as acceptor > 2.7.1.180  FAD:protein FMN transferase

## Genes in model organisms
- Escherichia coli K-12 MG1655: ftp
- Pseudomonas aeruginosa PAO1: PA2993

## Cross-references
- COG: COG1477

## References
- Bertsova YV et al. Alternative pyrimidine biosynthesis protein ApbE is a flavin transferase catalyzing covalent attachment of FMN to a threonine residue in bacterial flavoproteins. J Biol Chem 288:14276-86 (2013) doi:10.1074/jbc.M113.455402
